Text mining of the figure suggests these Homo sapiens genes: TLR1, TLR2, TLR4, TLR5, TLR6, TLR10, MYD88, IL16, MAVS, TLR8, TLR7, TLR9, CGAS

Caption: Initial immune response to any pathogen involves the activation of innate immunity. Innate immunity is activated by germline encoded PRRs which recognize PAMPs and DAMPs of the microbes. Specific PRRs mainly include membrane-bound several TLRs, cytosolic DNA sensor, e.g., STING, Rig -1 like receptor (RLR), MDA5, NOD-like receptor, all of which coordinate with the host innate immune responses through the activation of the nuclear factor κB (NF-κB), activator protein 1 (AP-1) and interferon regulatory factor (IRF)-signaling pathway which triggers the antiviral interferons type I (IFNI) pathway. Activated innate immunity can commence the adaptive immunity by triggering both the T-cells and B-cells.
Paper: Impact of Microbiota: A Paradigm for Evolving Herd Immunity against Viral Diseases. Asha Shelly, et al. Viruses. 2020 Oct;12(10):1150. PMC7599628, Figure 4
Pathway figure: Initial immune response to any pathogen involves the activation of innate immunity
